L-homocysteine biosynthesis in Rhodopseudomonas palustris (strain ATCC BAA-98 / CGA009)

Class: Amino-acid biosynthesis

Sub-pathway: L-homocysteine from S-adenosyl-L-homocysteine
Step 1 of 1: Adenosylhomocysteinase, gene ahcY (RPA4015), UniProt Q6N2N5, EC 3.13.2.1
  S-adenosyl-L-homocysteine + H2O = L-homocysteine + adenosine [RHEA:21708]
  Cofactors: NAD(+)
  Location: Cytoplasm
  Evidence for the pathway: by sequence model
